Possible Homo sapiens genes, matched automatically to the figure's text: WNT1, LRP6, LRP5, APC, WNT7A, WNT7B, WNT10B, CTNNB1
Possible Mus musculus genes, matched automatically to the figure's text: Wnt1, Lrp6, Lrp5, Apc, Wnt7a, Wnt7b, Wnt10b, Ctnnb1, Myc

Caption: Sang targets the WNT/β-Catenin signaling pathway in TAMs, which represses M2 polarization and thus inhibits TAM-mediated neoangiogenesis. M2-like TAMs show upregulation of WNT ligands (1-7a-7b-10b), leading to transcriptional activation of β-Catenin. β-Catenin translocation into the nucleus induces M2 macrophage polarization, which further promotes the secretion of VEGF protein in HUVECs, leading to the initiation of tumor angiogenesis. However, Sang inhibited WNT/β-Catenin signaling in M2 TAMs by downregulating ligands (1-7b) and degrading β-Catenin. β-Catenin could not enter the nucleus to induce M2 macrophage polarization, which thus restrained the secretion of VEGF protein in HUVECs and ultimately suppressed tumor angiogenesis and tumor growth.
Paper: Sanguinarine Regulates Tumor-Associated Macrophages to Prevent Lung Cancer Angiogenesis Through the WNT/β-Catenin Pathway. Yajing Cui, et al. Front Oncol. 2022;12:732860. PMC9282876, F7
Pathway figure: Sanguinarine Regulates Tumor-Associated Macrophages to Prevent Lung Cancer Angiogenesis Through the WNT/Beta-Catenin Pathway
